MNXR205545: reaction in the MetaNetX namespace

Reaction: diphosphate (MNXM11) + H(+) (MNXM1) + AMP (MNXM728294) + NAD(+) (MNXM8) = Deamino-NAD (MNXM1560596) + ATP (MNXM3) + NH4(+) (MNXM729302)
Mass and charge balanced.
Compounds:
- diphosphate (MNXM11; chebi:33019), HO7P2, charge -3, SMILES [H]OP(=O)([O-])OP(=O)([O-])[O-]
- H(+) (MNXM1; mnx:PROTON), H, charge 1, SMILES [H+]
- AMP (MNXM728294; chebi:456215), C10H12N5O7P, charge -2, SMILES NC1=NC=NC2=C1N=CN2[C@@H]1O[C@H](COP(=O)([O-])[O-])[C@@H](O)[C@H]1O
- NAD(+) (MNXM8; chebi:57540), C21H26N7O14P2, charge -1, SMILES NC(=O)C1=CC=C[N+]([C@@H]2O[C@H](COP(=O)([O-])OP(=O)([O-])OC[C@H]3O[C@@H](N4C=NC5=C4N=CN=C5N)[C@H](O)[C@@H]3O)[C@@H](O)[C@H]2O)=C1
- Deamino-NAD (MNXM1560596; vmhM:dnad), C21H24N6O15P2, charge -2, SMILES NC1=C2N=CN(C3O[C@@H](COP(=O)([O-])OP(=O)([O-])OC[C@@H]4OC([N+]5=CC=CC(C(=O)[O-])=C5)C(O)[C@H]4O)[C@H](O)C3O)C2=NC=N1
- ATP (MNXM3; chebi:30616), C10H12N5O13P3, charge -4, SMILES NC1=NC=NC2=C1N=CN2[C@@H]1O[C@H](COP(=O)([O-])OP(=O)([O-])OP(=O)([O-])[O-])[C@@H](O)[C@H]1O
- NH4(+) (MNXM729302; chebi:28938), H4N, charge 1, SMILES [H][N+]([H])([H])[H]

The same reaction in each source database:
- VMH HMR_4261: Ammonium + ATP + Deamino-NAD+ => h + Nicotinamide adenine dinucleotide + AMP + Diphosphate
- VMH HMR_4278: ATP + Ammonium + Deamino-NAD+ => Diphosphate + h + Nicotinamide adenine dinucleotide + AMP
- VMH NADS1: Ammonium + ATP + Deamino-NAD+ => h + Nicotinamide adenine dinucleotide + Diphosphate + AMP
